Text mining of the figure suggests these Homo sapiens genes: MMP7, CHKA, SMS, ACLY, FASN, SNAI1, ZEB1, TBR1

Caption: Lipid and choline metabolism in TGFβ-induced EMT. During lipogenesis, citrate from the TCA cycle is transported into the cytoplasm and cleaved by ATP citrate lyase (ACLY) to acetyl-CoA, which is carboxylated to malonyl-CoA by acetyl-CoA carboxylase (ACC). Subsequently, fatty acid synthase (FASN) catalyzes malonyl-CoA into palmitate, a substrate for triglyceride, phospholipid and cholesterol ester synthesis. Sterol regulatory element-binding proteins (SREBP) and carbohydrate-responsive element-binding protein (ChREBP) are important regulators of ACLY, ACC and FASN transcription. Expression of these enzymes and nuclear factors is repressed during TGFβ-induced EMT. Lipid rafts are formed by cholesterol and sphingolipids, including sphingomyelin (SM), sphingosine-1-phosphate (S1P) and glycosphingolipid (GSL). TGFβ-induced EMT correlates with reduced expression of sphingomyelin synthase (SMS), which converts ceramide to SM. This interferes with EMT induction by TGFβ via inhibition of TGFβR1 and SMAD2 phosphorylation. S1P upregulates matrix metalloproteinase 7 (MMP-7) by stimulating the PI3K/AKT signaling pathway. MMP7 is linked to EMT through the regulation of MMP-7/syndecan-1/TGFβ autocrine loop. Furthermore, TGFβ-signaling decreases Gg4, an important component of GSL required for EMT. ZEB1 promotes the expression of a-series glycosphingolipids including GM3 synthase connecting glycosphingolipid metabolism and epithelial cell adhesion during TGFβ-induced EMT. Choline kinase alpha (CHKα) is a key enzyme in the cytidine 5′-diphosphocholine (CDP)-choline pathway (known as the Kennedy pathway) to generate phosphatidylcholine, an essential component of cell membranes. Abnormal expression and activity of CHKα is associated with tumor metastasis. The EMT activator ZEB1-altered choline metabolism by stimulating CHKα
Paper: TGFβ-induced metabolic reprogramming during epithelial-to-mesenchymal transition in cancer. Wan Hua, et al. Cell Mol Life Sci. 2020;77(11):2103-2123. PMC7256023, Fig. 5
Pathway figure: Lipid and choline metabolism in TGFBeta-induced EMT
